5-phospho-alpha-D-ribose 1-diphosphate biosynthesis in Listeria monocytogenes serovar 1/2a (strain ATCC BAA-679 / EGD-e)

Class: Metabolic intermediate biosynthesis

Sub-pathway: 5-phospho-alpha-D-ribose 1-diphosphate from D-ribose 5-phosphate (route I)
Step 1 of 1: Ribose-phosphate pyrophosphokinase 1, gene prs1 (lmo0199), UniProt Q48793, EC 2.7.6.1
  D-ribose 5-phosphate + ATP = 5-phospho-alpha-D-ribose 1-diphosphate + AMP + H(+) [RHEA:15609]
  Cofactors: Mg(2+)
  Location: Cytoplasm
  Evidence for the pathway: by sequence model
Step 1 of 1: Putative ribose-phosphate pyrophosphokinase 2, gene prs2 (lmo0509), UniProt Q8Y9L8, EC 2.7.6.1
  D-ribose 5-phosphate + ATP = 5-phospho-alpha-D-ribose 1-diphosphate + AMP + H(+) [RHEA:15609]
  Cofactors: Mg(2+)
  Location: Cytoplasm
  Evidence for the pathway: by sequence model
